UMP biosynthesis via salvage pathway in Streptococcus pyogenes serotype M3 (strain SSI-1)

Class: Pyrimidine metabolism

Sub-pathway: UMP from uracil
Step 1 of 1: Uracil phosphoribosyltransferase, gene upp (SPs1573), UniProt P0DH35, EC 2.4.2.9
  UMP + diphosphate = 5-phospho-alpha-D-ribose 1-diphosphate + uracil [RHEA:13017]
  Cofactors: Mg(2+)
  Regulation: Allosterically activated by GTP.
  Function: Catalyzes the conversion of uracil and 5-phospho-alpha-D-ribose 1-diphosphate (PRPP) to UMP and diphosphate.
  Evidence for the pathway: by sequence model

Sub-pathway: UMP from uridine
Step 1 of 1: Uridine kinase, gene udk (SPs0818), UniProt P0DH37, EC 2.7.1.48
  uridine + ATP = UMP + ADP + H(+) [RHEA:16825]
  cytidine + ATP = CMP + ADP + H(+) [RHEA:24674]
  Location: Cytoplasm
  Evidence for the pathway: by sequence model
